A pathway in Caenorhabditis elegans.

Interactions:
- [TCA Cycle] -> citrate
- citrate -> Acetyl-CoA (catalysed by D1005.1 (acly-1))
- Acetyl-CoA -> Acetyl-ACP (catalysed by F32H2.5 (fasn-1))
- Acetyl-CoA -> Malonyl-CoA (catalysed by (ACACB, ACACA))
- Acetyl-ACP -> Acetyl-synthase (catalysed by F32H2.5 (fasn-1))
- Acetyl-synthase -> Acetoacetyl-ACP (catalysed by F32H2.5 (fasn-1))
- Acetoacetyl-ACP -> beta-hydroxybutyryl (catalysed by F32H2.5 (fasn-1))
- beta-hydroxybutyryl -> Crotonoyl-ACP (catalysed by F32H2.5 (fasn-1))
- Crotonoyl-ACP -> Butyryl-ACP (catalysed by F32H2.5 (fasn-1))
- Butyryl-ACP -> Palmitoyl-ACP (dashed line)
- Butyryl-ACP -> Malonyl-CoA (dashed line)
- Palmitoyl-ACP -> Palmitate (catalysed by F32H2.5 (fasn-1))
- Palmitate -> 3-ketoacyl-CoA (catalysed by Thiolases (acaa-2))
- 3-ketoacyl-CoA -> 3-L-Hydroxyacyl-CoA (catalysed by F54C8.1)
- 3-L-Hydroxyacyl-CoA -> trans-delta2-enoyl-CoA (catalysed by (C32E8.9, Y25C1A.13, ech-2, ECHDC2, ech-6))
- trans-delta2-enoyl-CoA -> Acyl-CoA (n+2) (catalysed by (PECR, F53C11.3 (decr-1.1), W09H1.5 (mecr-1)))
- Acyl-CoA (n+2) -> Long-Chain fatty acid (catalysed by fat-5)
- Long-Chain fatty acid -> Fatty acyl CoA (catalysed by (acs-17, ACSL5, Y65B4BL.5 (acs-13), C36A4.9 (acs-19), ACSL6, F37C12.7 (acs-4)))
- Fatty acyl CoA -> [Triacylglyceride Synthesis] (dashed line)
- Malonyl-CoA -> Malonyl-ACP (catalysed by F32H2.5 (fasn-1))
- Malonyl-ACP -> Acetoacetyl-ACP (catalysed by F32H2.5 (fasn-1))
- pyruvate -> oxaloacetate (catalysed by pyc-1)
- pyruvate -> [TCA Cycle]
- oxaloacetate -> [TCA Cycle]

Genes and proteins (16): C32E8.9, fasn-1, acs-17, Y25C1A.13, acs-13, pyc-1, decr-1.1, ech-2, acs-19, acly-1, fat-5, mecr-1, F54C8.1, ech-6, acs-4, acaa-2

Metabolites: Fatty acyl CoA, Butyryl-ACP, Acetyl-synthase, Acetoacetyl-ACP, Malonyl-ACP, Palmitoyl-ACP, Crotonoyl-ACP, Acetyl-ACP, Long-Chain fatty acid, Acyl-CoA (n+2), 3-L-Hydroxyacyl-CoA, oxaloacetate, beta-hydroxybutyryl, 3-ketoacyl-CoA, trans-delta2-enoyl-CoA, Acetyl-CoA, Malonyl-CoA, Palmitate, pyruvate, citrate

This is the pathway: Fatty acid biosynthesis
Caenorhabditis elegans pathway, WikiPathways WP38
Classified as: fatty acid biosynthetic pathway

The fatty acid synthesis of the roundworm C. Elegans is a highly conserved pathway evolutionary.
This pathways is therefore of great importance to understand fat synthesis and nutrient sensing in adiposity regulation, which is key to understand the molecular mechanism behind obesity.

Linked pathways: TCA Cycle; Triacylglyceride Synthesis
Diagram labels: 6 iterations; less than 6 iterations
References:
- Watts JL (2009) Fat synthesis and adiposityregulation in Caenorhabditis elegans. Trends Endocrinol Metab. PMID 19181539